CPSF1: innate immunity interactions
Curated in InnateDB. Organism: Homo sapiens.

EEB physically associates with CPSF1 (physical association). anti bait coimmunoprecipitation, epithelial cell, prostate gland, PMID 24457600